Reaction: 6-oxocholestanol (MNXM1369320) + a reduced flavin (MNXM728238) + O2 (MNXM735438) = 28-norcathasterone (MNXM1559604) + an oxidized flavin (MNXM729100) + H2O (WATER)
Not balanced or not checked.
Compounds:
- 6-oxocholestanol (MNXM1369320; metacycM:CPD-25302), C27H46O2, charge 0, SMILES CC(C)CCC[C@@H](C)[C@H]1CC[C@H]2[C@@H]3CC(=O)[C@H]4C[C@@H](O)CC[C@]4(C)[C@H]3CC[C@]12C
- a reduced flavin (MNXM728238; chebi:62787), C12H11N4O2*, charge 0, SMILES [*]N1C2=CC(C)=C(C)C=C2NC2=C1NC(=O)NC2=O
- O2 (MNXM735438; chebi:15379), O2, charge 0, SMILES O=O
- 28-norcathasterone (MNXM1559604; metacycM:CPD-25281), C27H46O3, charge 0, SMILES CC(C)CC[C@H](O)[C@@H](C)[C@H]1CC[C@H]2[C@@H]3CC(=O)[C@H]4C[C@@H](O)CC[C@]4(C)[C@H]3CC[C@]12C
- an oxidized flavin (MNXM729100; chebi:60531), C12H8N4O2*, charge -1, SMILES [*]N1C2=CC(C)=C(C)C=C2N=C2C(=O)[N-]C(=O)N=C21
- H2O (WATER; mnx:WATER), H2O, charge 0, SMILES [H]O[H]

The same reaction in each source database:
- MetaCyc: 6-oxocholestanol + dioxygen + a reduced [NADPH-hemoprotein reductase] => 28-norcathasterone + H2O + an oxidized [NADPH-hemoprotein reductase]

Names: steroid 22S-hydroxylase
EC numbers: 1.14.14.178 (steroid 22S-hydroxylase)
Source identifiers: MetaCyc RXN-22835
MetaNetX MNXR199573
